Candidate Homo sapiens genes, from OCR of the figure and alias matching: EBI3, TLR4, VCAM1

Caption: A new working model. LPS can induce inflammatory response in endothelial cells by engaging Toll-like receptor 4 (TLR4) and activating the MAPK-AP-1 and NF-κB pathways. IL-35 is induced by LPS presumably in regulatory T cells, B cells, and dendritic cells at the same time, which suppresses LPS-induced endothelial cell activation by inhibiting expressions of VCAM-1 in endothelial cells, proinflammatory cytokines, and chemokines in plasma and monocyte adhesion to endothelium, thereby controlling inflammation scale in sepsis. In IL-35 subunit EBI3 gene-deficient (EBI3−/−) mice, endogenous IL-35 could not be induced by LPS, but exogenous IL-35 could still suppress LPS-induced inflammatory response in endothelial cells because of intact and functional IL-35 receptors and its signaling pathway(s) in EBI3−/− mice.
Paper: Interleukin-35 Inhibits Endothelial Cell Activation by Suppressing MAPK-AP-1 Pathway. Xiaojin Sha, et al. J Biol Chem. 2015 Jul 31;290(31):19307-19318. PMC4521049, FIGURE 8
Pathway figure: New working model
